Polypeptide chain elongation in Halothermothrix orenii (strain H 168 / OCM 544 / DSM 9562)

Class: Protein biosynthesis

Member: Elongation factor P, gene efp (Hore_06150), UniProt B8D2E5
  Location: Cytoplasm
  Function: Involved in peptide bond synthesis. Stimulates efficient translation and peptide-bond synthesis on native or reconstituted 70S ribosomes in vitro. Probably functions indirectly by altering the affinity of the ribosome for aminoacyl-tRNA, thus increasing their reactivity as acceptors for peptidyl transferase.
  Evidence for the pathway: by sequence model
